Kinetic measurements of one enzymatic reaction
Homo sapiens: aldehyde reductase (EC 1.1.1.21).
  forward direction; rate law Sequential ordered Bi Bi; recombinant; pH 7, 25 °C; Km(2,4-Dimethylphenylglyoxal) 6e-06 M, concentration(NADPH) 0.0001 M, kcat/Km(2,4-Dimethylphenylglyoxal) 2e+05 M^-1 s^-1, kcat 1.2 s^-1

Reaction: H+ + NADPH + 2,4-Dimethylphenylglyoxal <-> NADP+ + 2,4-Dimethylbenzoyl methanol (SABIO-RK)